Ortholog: Ufm1-specific protease 1
KEGG ortholog K24154
Symbol: UFSP1

Functional classification:
* KEGG Orthology (KO) > Brite Hierarchies > Protein families: metabolism > Peptidases and inhibitors
* Peptidases and inhibitors > Cysteine peptidases > Family C78

Genes in model organisms:
* Homo sapiens (human): UFSP1
* Mus musculus (house mouse): Ufsp1
* Drosophila melanogaster (fruit fly): Ufsp1
* Danio rerio (zebrafish): ufsp1

References:
* Wilson MD et al. Comparative analysis of the gene-dense ACHE/TFR2 region on human chromosome 7q22 with the orthologous region on mouse chromosome 5. Nucleic Acids Res 29:1352-65 (2001) PMID:11239002
